Pathway figure: A conceptual diagram of FMM
Paper: FMM: a web server for metabolic pathway reconstruction and comparative analysis. Chih-Hung Chou, et al. Nucleic Acids Res. 2009 Jul 1;37(Web Server issue):W129-W134. PMC2703958, F1
